Glycolysis in Actinobacillus succinogenes (strain ATCC 55618 / DSM 22257 / CCUG 43843 / 130Z)

Class: Carbohydrate degradation

Sub-pathway: D-glyceraldehyde 3-phosphate and glycerone phosphate from D-glucose
Step 3 of 4: ATP-dependent 6-phosphofructokinase, gene pfkA (Asuc_0687), UniProt A6VM63, EC 2.7.1.11
  beta-D-fructose 6-phosphate + ATP = beta-D-fructose 1,6-bisphosphate + ADP + H(+) [RHEA:16109]
  Cofactors: Mg(2+)
  Regulation: Allosterically activated by ADP and other diphosphonucleosides, and allosterically inhibited by phosphoenolpyruvate.
  Location: Cytoplasm
  Evidence for the pathway: by sequence model

Sub-pathway: pyruvate from D-glyceraldehyde 3-phosphate
Step 2 of 5: Phosphoglycerate kinase, gene pgk (Asuc_0535), UniProt A6VLR3, EC 2.7.2.3
  (2R)-3-phosphoglycerate + ATP = (2R)-3-phospho-glyceroyl phosphate + ADP [RHEA:14801]
  Location: Cytoplasm
  Evidence for the pathway: by sequence model
Step 3 of 5: 2,3-bisphosphoglycerate-dependent phosphoglycerate mutase, gene gpmA (Asuc_0572), UniProt A6VLV0, EC 5.4.2.11
  (2R)-2-phosphoglycerate = (2R)-3-phosphoglycerate [RHEA:15901]
  Function: Catalyzes the interconversion of 2-phosphoglycerate and 3-phosphoglycerate.
  Evidence for the pathway: by sequence model
Step 4 of 5: Enolase, gene eno (Asuc_2051), UniProt A6VR00, EC 4.2.1.11
  (2R)-2-phosphoglycerate = phosphoenolpyruvate + H2O [RHEA:10164]
  Cofactors: Mg(2+)
  Location: Cytoplasm. Secreted. Cell surface
  Evidence for the pathway: by sequence model
